Craniofacial dysmorphism, skeletal anomalies, and mental retardation syndrome
KEGG disease H02415
Also called: Craniofacial dysmorphism, skeletal anomalies, and impaired intellectual development
Category: Congenital malformation

Craniofacial dysmorphism, skeletal anomalies, and mental retardation syndrome (CFSMR) is an autosomal recessive disease caused by TMCO1 deficiency. The function of TMCO1 is unknown, however, a critical role for TMCO1 in early fetal growth and development has been suggested.

Genes
* (CFSMR1) TMCO1 (transmembrane and coiled-coil domains 1)
* (CFSMR2) RAB5IF (RAB5 interacting factor)

Classification
* Human diseases in ICD-11 classification > 20 Developmental anomalies > Multiple developmental anomalies or syndromes > LD24  Syndromes with skeletal anomalies as a major feature

Cross-references
* ICD-11: LD24.Y
* OMIM: 213980 616994

References
* Alanay Y et al. TMCO1 deficiency causes autosomal recessive cerebrofaciothoracic dysplasia. Am J Med Genet A 164A:291-304 (2014) PMID:24194475 [TMCO1]
* Xin B et al. Homozygous frameshift mutation in TMCO1 causes a syndrome with craniofacial dysmorphism, skeletal anomalies, and mental retardation. Proc Natl Acad Sci U S A 107:258-63 (2010) PMID:20018682 [TMCO1]
* Rensvold JW et al. Defining mitochondrial protein functions through deep multiomic profiling. Nature 606:382-388 (2022) PMID:35614220 [RAB5IF]
